Subunit: KLRC3
Organism: Homo sapiens

Complexes listed under this subunit:
1. CD94:NKG2E: KLRC3, KLRD1 [CellChatDB, CellPhoneDB, Cellinker, ComplexPortal; PMID 18448674, 14755292]